SNRPD3 (Homo sapiens): relations recorded in Comparative Toxicogenomics Database
Pathway Commons computed the links between genes from records about chemicals. Many just mean that two genes share a chemical or a treatment in the cited papers.

SNRPD3 has its state changed by AQP7 [PMID 11972053, 32406909]; AQP9 [PMID 11972053, 19341753, 32406909]; AS3MT [PMID 28537708, 32406909]; CTSL [PMID 23968587, 32406909]; GSTO1 [PMID 16930657, 32406909]; PNP [PMID 12928150, 19248796, 32406909]; SLCO1B1 [PMID 16479312, 32406909].
SNRPD3 is affected by (-)-epigallocatechin 3-gallate [PMID 35701726]; 2,2',4,4'-Tetrabromodiphenyl ether [PMID 31675489]; 2,4,6-tribromophenol [PMID 31675489]; 2,4-dibromophenyl 2,4,6-tribromophenyl ether [PMID 31675489]; 3,3',5,5'-tetrabromobisphenol A [PMID 31675489]; Aflatoxin B2 alpha [PMID 30157460]; Arsenic Trioxide [PMID 25419056]; CGP 52608 [PMID 28238834]; Lactic Acid [PMID 30851411]; Resveratrol [PMID 23557933]; Vitamin E [PMID 19244175]; Yessotoxin [PMID 30679557]; antimycin A [PMID 33512557]; arsenite(3-) [PMID 32406909]; atrazine [PMID 22378314]; beauvericin [PMID 32407736]; bisphenol A [PMID 29275510, 30903817, 31675489, 33221593, 33376534, 33670352]; copper(II) sulfate [PMID 19549813, 19789285]; decabromodiphenyl ether [PMID 31675489]; dicrotophos [PMID 28302478]; doxorubicin [PMID 29803840]; enniatin [PMID 32407736]; fenpyroximate [PMID 33512557]; gold molecular entity [PMID 34973136]; hydrogen peroxide [PMID 21179406].
SNRPD3 is affected by ivermectin [PMID 32959892]; perfluorooctanoic acid [PMID 26879310]; pyrimidifen [PMID 33512557]; quercetin [PMID 23727915]; ribonucleotide; sodium arsenite [PMID 29301061, 34032870]; tebufenpyrad [PMID 33512557]; torkinib [PMID 30679557].
SNRPD3 is in a complex with G3BP1; RORA.